Pathway figure: LARS regulates casein biosynthesis pattern through LAT1 in dairy cow mammary epithelial cells
Paper: Leucyl-tRNA synthetase regulates casein synthesis in dairy cows via the mTORC1-LAT1 pathway. Yongding Ke, et al. Anim Biosci. 2025 Jun;38(6). PMC12061569, F6
Possible Homo sapiens genes, matched automatically to the figure's text: ATP8A2, RRAGD, LARS1, SLC3A2, SLC7A5, LAT

Caption: LARS regulates casein biosynthesis pattern through LAT1 in dairy cow mammary epithelial cells. After entering cells, leucine can be sensed and bound by LARS. On the one hand, it can promote casein synthesis by binding leucine to tRNA. On the other hand, it promotes casein synthesis by activating mTOR signaling pathway, and further promotes LAT1 transfer to the cell membrane. LARS, leucyl-tRNA synthetase; LAT1, large neutral amino acid transporter
